Organism: Shewanella sediminis HAW-EB3
Source: RegPrecise 3
Regulator type: RNA regulatory element
Size: 1 genes in 1 operons
Method: comparative genomics reconstruction; positions are relative to the first gene's start codon

Regulated operons:
- COG2119. Element: TCACTACTTCAGGGG... at -181 (score 49.8). Genes: COG2119 (Ssed_3939): Predicted memrane protein, COG2119.

Regulon: yybP-ykoY regulon
Regulator family: RF00080
Regulog: yybP-ykoY - Shewanellaceae
